T-box(Asn) regulon
Lactobacillus brevis ATCC 367, RegPrecise 3

Biological process: Amino acid metabolism
Effector: Asn-tRNA
Regulator family: RF00230
Regulog: T-box(Asn) - Lactobacillaceae
Regulator type: RNA regulatory element
Size: 2 genes in 2 operons
Method: comparative genomics reconstruction; positions are relative to the first gene's start codon

Regulated operons:
- asnA. Element: AAAAAACGGAGGAAA... at -308 (score 83). Genes: asnA (LVIS_1649): Aspartate--ammonia ligase (EC 6.3.1.1).
- asnS2. Element: ACAAAAACAAGAGAA... at -303 (score 70.9). Genes: asnS2 (LVIS_2017): Asparaginyl-tRNA synthetase (EC 6.1.1.22).
